BioModels MODEL9087474843: Hayer2005_AMPAR_CaMKII_weak_coupling (part 7 of 7)

Publication: PMID 16110334

327. PP1_CaMKII_PSD_slash_PP1_minus_active_CaMKII_PSD_slash_Deph_minus_thr305a_2: PP1_CaMKII_PSD_slash_PP1_minus_active_CaMKII_PSD_slash_Deph_minus_thr305a_slash_Deph_minus_thr305a_cplx [geometry_sbo_1_sbc_] => CaMKII_PSD_slash_CaMKII_minus_PSD [geometry_sbo_1_sbc_] + PP1_CaMKII_PSD_slash_PP1_minus_active_CaMKII_PSD [geometry_sbo_1_sbc_]
   rate = k3 * PP1_CaMKII_PSD_slash_PP1_minus_active_CaMKII_PSD_slash_Deph_minus_thr305a_slash_Deph_minus_thr305a_cplx
   with k3 = 2e-18 litre second^-1
328. CaMKII_PSD_slash_tot_minus_CaM_minus_CaMKII_minus_PSD_slash_CaM_minus_act_minus_305_minus_PSD_1: CaMKII_PSD_slash_CaMKII_minus_thr286_minus_PSD [geometry_sbo_1_sbc_] + CaMKII_PSD_slash_tot_minus_CaM_minus_CaMKII_minus_PSD [geometry_sbo_1_sbc_] <=> CaMKII_PSD_slash_tot_minus_CaM_minus_CaMKII_minus_PSD_slash_CaM_minus_act_minus_305_minus_PSD_slash_CaM_minus_act_minus_305_minus_PSD_cplx [geometry_sbo_1_sbc_]
   rate = k1 * CaMKII_PSD_slash_CaMKII_minus_thr286_minus_PSD * CaMKII_PSD_slash_tot_minus_CaM_minus_CaMKII_minus_PSD - k2 * CaMKII_PSD_slash_tot_minus_CaM_minus_CaMKII_minus_PSD_slash_CaM_minus_act_minus_305_minus_PSD_slash_CaM_minus_act_minus_305_minus_PSD_cplx
   with k1 = 9.375e-19 litre^2 10^-6 mole^-1 second^-1, k2 = 2.4e-16 litre second^-1
329. CaMKII_PSD_slash_tot_minus_CaM_minus_CaMKII_minus_PSD_slash_CaM_minus_act_minus_305_minus_PSD_2: CaMKII_PSD_slash_tot_minus_CaM_minus_CaMKII_minus_PSD_slash_CaM_minus_act_minus_305_minus_PSD_slash_CaM_minus_act_minus_305_minus_PSD_cplx [geometry_sbo_1_sbc_] => CaMKII_PSD_slash_CaMKII_star__star__star__minus_PSD [geometry_sbo_1_sbc_] + CaMKII_PSD_slash_tot_minus_CaM_minus_CaMKII_minus_PSD [geometry_sbo_1_sbc_]
   rate = k3 * CaMKII_PSD_slash_tot_minus_CaM_minus_CaMKII_minus_PSD_slash_CaM_minus_act_minus_305_minus_PSD_slash_CaM_minus_act_minus_305_minus_PSD_cplx
   with k3 = 6e-17 litre second^-1
330. CaMKII_PSD_slash_tot_minus_CaM_minus_CaMKII_minus_PSD_slash_CaM_minus_act_minus_286_minus_PSD_1: CaMKII_PSD_slash_CaMKII_minus_CaM_minus_PSD [geometry_sbo_1_sbc_] + CaMKII_PSD_slash_tot_minus_CaM_minus_CaMKII_minus_PSD [geometry_sbo_1_sbc_] <=> CaMKII_PSD_slash_tot_minus_CaM_minus_CaMKII_minus_PSD_slash_CaM_minus_act_minus_286_minus_PSD_slash_CaM_minus_act_minus_286_minus_PSD_cplx [geometry_sbo_1_sbc_]
   rate = k1 * CaMKII_PSD_slash_CaMKII_minus_CaM_minus_PSD * CaMKII_PSD_slash_tot_minus_CaM_minus_CaMKII_minus_PSD - k2 * CaMKII_PSD_slash_tot_minus_CaM_minus_CaMKII_minus_PSD_slash_CaM_minus_act_minus_286_minus_PSD_slash_CaM_minus_act_minus_286_minus_PSD_cplx
   with k1 = 7.8126e-20 litre^2 10^-6 mole^-1 second^-1, k2 = 2e-17 litre second^-1
331. CaMKII_PSD_slash_tot_minus_CaM_minus_CaMKII_minus_PSD_slash_CaM_minus_act_minus_286_minus_PSD_2: CaMKII_PSD_slash_tot_minus_CaM_minus_CaMKII_minus_PSD_slash_CaM_minus_act_minus_286_minus_PSD_slash_CaM_minus_act_minus_286_minus_PSD_cplx [geometry_sbo_1_sbc_] => CaMKII_PSD_slash_CaMKII_minus_thr286_minus_CaM_minus_PSD [geometry_sbo_1_sbc_] + CaMKII_PSD_slash_tot_minus_CaM_minus_CaMKII_minus_PSD [geometry_sbo_1_sbc_]
   rate = k3 * CaMKII_PSD_slash_tot_minus_CaM_minus_CaMKII_minus_PSD_slash_CaM_minus_act_minus_286_minus_PSD_slash_CaM_minus_act_minus_286_minus_PSD_cplx
   with k3 = 5e-18 litre second^-1
332. CaMKII_PSD_slash_tot_minus_CaM_minus_CaMKII_minus_PSD_slash_CaM_act_autoph_1: CaMKII_PSD_slash_CaMKII_minus_PSD [geometry_sbo_1_sbc_] + CaMKII_PSD_slash_tot_minus_CaM_minus_CaMKII_minus_PSD [geometry_sbo_1_sbc_] <=> CaMKII_PSD_slash_tot_minus_CaM_minus_CaMKII_minus_PSD_slash_CaM_act_autoph_slash_CaM_act_autoph_cplx [geometry_sbo_1_sbc_]
   rate = k1 * CaMKII_PSD_slash_CaMKII_minus_PSD * CaMKII_PSD_slash_tot_minus_CaM_minus_CaMKII_minus_PSD - k2 * CaMKII_PSD_slash_tot_minus_CaM_minus_CaMKII_minus_PSD_slash_CaM_act_autoph_slash_CaM_act_autoph_cplx
   with k1 = 3.12498e-19 litre^2 10^-6 mole^-1 second^-1, k2 = 8e-17 litre second^-1
333. CaMKII_PSD_slash_tot_minus_CaM_minus_CaMKII_minus_PSD_slash_CaM_act_autoph_2: CaMKII_PSD_slash_tot_minus_CaM_minus_CaMKII_minus_PSD_slash_CaM_act_autoph_slash_CaM_act_autoph_cplx [geometry_sbo_1_sbc_] => CaMKII_PSD_slash_CaMKII_minus_thr286_minus_PSD [geometry_sbo_1_sbc_] + CaMKII_PSD_slash_tot_minus_CaM_minus_CaMKII_minus_PSD [geometry_sbo_1_sbc_]
   rate = k3 * CaMKII_PSD_slash_tot_minus_CaM_minus_CaMKII_minus_PSD_slash_CaM_act_autoph_slash_CaM_act_autoph_cplx
   with k3 = 2e-17 litre second^-1
334. CaMKII_PSD_slash_tot_minus_auto_minus_PSD_slash_auton_minus_305_minus_PSD_1: CaMKII_PSD_slash_CaMKII_minus_thr286_minus_PSD [geometry_sbo_1_sbc_] + CaMKII_PSD_slash_tot_minus_auto_minus_PSD [geometry_sbo_1_sbc_] <=> CaMKII_PSD_slash_tot_minus_auto_minus_PSD_slash_auton_minus_305_minus_PSD_slash_auton_minus_305_minus_PSD_cplx [geometry_sbo_1_sbc_]
   rate = k1 * CaMKII_PSD_slash_CaMKII_minus_thr286_minus_PSD * CaMKII_PSD_slash_tot_minus_auto_minus_PSD - k2 * CaMKII_PSD_slash_tot_minus_auto_minus_PSD_slash_auton_minus_305_minus_PSD_slash_auton_minus_305_minus_PSD_cplx
   with k1 = 6e-19 litre^2 10^-6 mole^-1 second^-1, k2 = 2.4e-16 litre second^-1
335. CaMKII_PSD_slash_tot_minus_auto_minus_PSD_slash_auton_minus_305_minus_PSD_2: CaMKII_PSD_slash_tot_minus_auto_minus_PSD_slash_auton_minus_305_minus_PSD_slash_auton_minus_305_minus_PSD_cplx [geometry_sbo_1_sbc_] => CaMKII_PSD_slash_CaMKII_star__star__star__minus_PSD [geometry_sbo_1_sbc_] + CaMKII_PSD_slash_tot_minus_auto_minus_PSD [geometry_sbo_1_sbc_]
   rate = k3 * CaMKII_PSD_slash_tot_minus_auto_minus_PSD_slash_auton_minus_305_minus_PSD_slash_auton_minus_305_minus_PSD_cplx
   with k3 = 6e-17 litre second^-1
336. CaMKII_PSD_slash_tot_minus_auto_minus_PSD_slash_auton_minus_286_minus_PSD_1: CaMKII_PSD_slash_CaMKII_minus_CaM_minus_PSD [geometry_sbo_1_sbc_] + CaMKII_PSD_slash_tot_minus_auto_minus_PSD [geometry_sbo_1_sbc_] <=> CaMKII_PSD_slash_tot_minus_auto_minus_PSD_slash_auton_minus_286_minus_PSD_slash_auton_minus_286_minus_PSD_cplx [geometry_sbo_1_sbc_]
   rate = k1 * CaMKII_PSD_slash_CaMKII_minus_CaM_minus_PSD * CaMKII_PSD_slash_tot_minus_auto_minus_PSD - k2 * CaMKII_PSD_slash_tot_minus_auto_minus_PSD_slash_auton_minus_286_minus_PSD_slash_auton_minus_286_minus_PSD_cplx
   with k1 = 4.99998e-20 litre^2 10^-6 mole^-1 second^-1, k2 = 2e-17 litre second^-1
337. CaMKII_PSD_slash_tot_minus_auto_minus_PSD_slash_auton_minus_286_minus_PSD_2: CaMKII_PSD_slash_tot_minus_auto_minus_PSD_slash_auton_minus_286_minus_PSD_slash_auton_minus_286_minus_PSD_cplx [geometry_sbo_1_sbc_] => CaMKII_PSD_slash_CaMKII_minus_thr286_minus_CaM_minus_PSD [geometry_sbo_1_sbc_] + CaMKII_PSD_slash_tot_minus_auto_minus_PSD [geometry_sbo_1_sbc_]
   rate = k3 * CaMKII_PSD_slash_tot_minus_auto_minus_PSD_slash_auton_minus_286_minus_PSD_slash_auton_minus_286_minus_PSD_cplx
   with k3 = 5e-18 litre second^-1
338. CaMKII_PSD_slash_tot_minus_auto_minus_PSD_slash_auton_minus_autoph_1: CaMKII_PSD_slash_CaMKII_minus_PSD [geometry_sbo_1_sbc_] + CaMKII_PSD_slash_tot_minus_auto_minus_PSD [geometry_sbo_1_sbc_] <=> CaMKII_PSD_slash_tot_minus_auto_minus_PSD_slash_auton_minus_autoph_slash_auton_minus_autoph_cplx [geometry_sbo_1_sbc_]
   rate = k1 * CaMKII_PSD_slash_CaMKII_minus_PSD * CaMKII_PSD_slash_tot_minus_auto_minus_PSD - k2 * CaMKII_PSD_slash_tot_minus_auto_minus_PSD_slash_auton_minus_autoph_slash_auton_minus_autoph_cplx
   with k1 = 1.99998e-19 litre^2 10^-6 mole^-1 second^-1, k2 = 8e-17 litre second^-1
339. CaMKII_PSD_slash_tot_minus_auto_minus_PSD_slash_auton_minus_autoph_2: CaMKII_PSD_slash_tot_minus_auto_minus_PSD_slash_auton_minus_autoph_slash_auton_minus_autoph_cplx [geometry_sbo_1_sbc_] => CaMKII_PSD_slash_CaMKII_minus_thr286_minus_PSD [geometry_sbo_1_sbc_] + CaMKII_PSD_slash_tot_minus_auto_minus_PSD [geometry_sbo_1_sbc_]
   rate = k3 * CaMKII_PSD_slash_tot_minus_auto_minus_PSD_slash_auton_minus_autoph_slash_auton_minus_autoph_cplx
   with k3 = 2e-17 litre second^-1
340. CaMKII_PSD_slash_actCaMKII_minus_PSD_slash_CaMKII_1: AMPAR_memb_slash_A845_star__B845_star_ [geometry_sbo_1_sbc_] + CaMKII_PSD_slash_actCaMKII_minus_PSD [geometry_sbo_1_sbc_] <=> CaMKII_PSD_slash_actCaMKII_minus_PSD_slash_CaMKII_slash_CaMKII_cplx [geometry_sbo_1_sbc_]
   rate = k1 * AMPAR_memb_slash_A845_star__B845_star_ * CaMKII_PSD_slash_actCaMKII_minus_PSD - k2 * CaMKII_PSD_slash_actCaMKII_minus_PSD_slash_CaMKII_slash_CaMKII_cplx
   with k1 = 2.77776e-19 litre^2 10^-6 mole^-1 second^-1, k2 = 2e-17 litre second^-1
341. CaMKII_PSD_slash_actCaMKII_minus_PSD_slash_CaMKII_2: CaMKII_PSD_slash_actCaMKII_minus_PSD_slash_CaMKII_slash_CaMKII_cplx [geometry_sbo_1_sbc_] => AMPAR_memb_slash_A831_star_845_star__B845_star_ [geometry_sbo_1_sbc_] + CaMKII_PSD_slash_actCaMKII_minus_PSD [geometry_sbo_1_sbc_]
   rate = k3 * CaMKII_PSD_slash_actCaMKII_minus_PSD_slash_CaMKII_slash_CaMKII_cplx
   with k3 = 5e-18 litre second^-1
342. CaMKII_PSD_slash_actCaMKII_minus_PSD_slash_CaMKII_sbo_1_sbc__1: AMPAR_memb_slash_A_B845_star_ [geometry_sbo_1_sbc_] + CaMKII_PSD_slash_actCaMKII_minus_PSD [geometry_sbo_1_sbc_] <=> CaMKII_PSD_slash_actCaMKII_minus_PSD_slash_CaMKII_sbo_1_sbc__slash_CaMKII_sbo_1_sbc__cplx [geometry_sbo_1_sbc_]
   rate = k1 * AMPAR_memb_slash_A_B845_star_ * CaMKII_PSD_slash_actCaMKII_minus_PSD - k2 * CaMKII_PSD_slash_actCaMKII_minus_PSD_slash_CaMKII_sbo_1_sbc__slash_CaMKII_sbo_1_sbc__cplx
   with k1 = 2.77776e-19 litre^2 10^-6 mole^-1 second^-1, k2 = 2e-17 litre second^-1
343. CaMKII_PSD_slash_actCaMKII_minus_PSD_slash_CaMKII_sbo_1_sbc__2: CaMKII_PSD_slash_actCaMKII_minus_PSD_slash_CaMKII_sbo_1_sbc__slash_CaMKII_sbo_1_sbc__cplx [geometry_sbo_1_sbc_] => AMPAR_memb_slash_A831_star__B845_star_ [geometry_sbo_1_sbc_] + CaMKII_PSD_slash_actCaMKII_minus_PSD [geometry_sbo_1_sbc_]
   rate = k3 * CaMKII_PSD_slash_actCaMKII_minus_PSD_slash_CaMKII_sbo_1_sbc__slash_CaMKII_sbo_1_sbc__cplx
   with k3 = 5e-18 litre second^-1
344. CaMKII_PSD_slash_actCaMKII_minus_PSD_slash_CaMKII_sbo_2_sbc__1: AMPAR_memb_slash_A845_star__B [geometry_sbo_1_sbc_] + CaMKII_PSD_slash_actCaMKII_minus_PSD [geometry_sbo_1_sbc_] <=> CaMKII_PSD_slash_actCaMKII_minus_PSD_slash_CaMKII_sbo_2_sbc__slash_CaMKII_sbo_2_sbc__cplx [geometry_sbo_1_sbc_]
   rate = k1 * AMPAR_memb_slash_A845_star__B * CaMKII_PSD_slash_actCaMKII_minus_PSD - k2 * CaMKII_PSD_slash_actCaMKII_minus_PSD_slash_CaMKII_sbo_2_sbc__slash_CaMKII_sbo_2_sbc__cplx
   with k1 = 2.77776e-19 litre^2 10^-6 mole^-1 second^-1, k2 = 2e-17 litre second^-1
345. CaMKII_PSD_slash_actCaMKII_minus_PSD_slash_CaMKII_sbo_2_sbc__2: CaMKII_PSD_slash_actCaMKII_minus_PSD_slash_CaMKII_sbo_2_sbc__slash_CaMKII_sbo_2_sbc__cplx [geometry_sbo_1_sbc_] => AMPAR_memb_slash_A831_star_845_star__B [geometry_sbo_1_sbc_] + CaMKII_PSD_slash_actCaMKII_minus_PSD [geometry_sbo_1_sbc_]
   rate = k3 * CaMKII_PSD_slash_actCaMKII_minus_PSD_slash_CaMKII_sbo_2_sbc__slash_CaMKII_sbo_2_sbc__cplx
   with k3 = 5e-18 litre second^-1
346. CaMKII_PSD_slash_actCaMKII_minus_PSD_slash_CaMKII_sbo_3_sbc__1: AMPAR_memb_slash_A_B [geometry_sbo_1_sbc_] + CaMKII_PSD_slash_actCaMKII_minus_PSD [geometry_sbo_1_sbc_] <=> CaMKII_PSD_slash_actCaMKII_minus_PSD_slash_CaMKII_sbo_3_sbc__slash_CaMKII_sbo_3_sbc__cplx [geometry_sbo_1_sbc_]
   rate = k1 * AMPAR_memb_slash_A_B * CaMKII_PSD_slash_actCaMKII_minus_PSD - k2 * CaMKII_PSD_slash_actCaMKII_minus_PSD_slash_CaMKII_sbo_3_sbc__slash_CaMKII_sbo_3_sbc__cplx
   with k1 = 2.77776e-19 litre^2 10^-6 mole^-1 second^-1, k2 = 2e-17 litre second^-1
347. CaMKII_PSD_slash_actCaMKII_minus_PSD_slash_CaMKII_sbo_3_sbc__2: CaMKII_PSD_slash_actCaMKII_minus_PSD_slash_CaMKII_sbo_3_sbc__slash_CaMKII_sbo_3_sbc__cplx [geometry_sbo_1_sbc_] => AMPAR_memb_slash_A831_star__B [geometry_sbo_1_sbc_] + CaMKII_PSD_slash_actCaMKII_minus_PSD [geometry_sbo_1_sbc_]
   rate = k3 * CaMKII_PSD_slash_actCaMKII_minus_PSD_slash_CaMKII_sbo_3_sbc__slash_CaMKII_sbo_3_sbc__cplx
   with k3 = 5e-18 litre second^-1
348. CaMKII_PSD_slash_actCaMKII_minus_PSD_slash_CaMKII_sbo_4_sbc__1: AMPAR_memb_slash_A845_star__B845_star_ [geometry_sbo_1_sbc_] + CaMKII_PSD_slash_actCaMKII_minus_PSD [geometry_sbo_1_sbc_] <=> CaMKII_PSD_slash_actCaMKII_minus_PSD_slash_CaMKII_sbo_4_sbc__slash_CaMKII_sbo_4_sbc__cplx [geometry_sbo_1_sbc_]
   rate = k1 * AMPAR_memb_slash_A845_star__B845_star_ * CaMKII_PSD_slash_actCaMKII_minus_PSD - k2 * CaMKII_PSD_slash_actCaMKII_minus_PSD_slash_CaMKII_sbo_4_sbc__slash_CaMKII_sbo_4_sbc__cplx
   with k1 = 2.77776e-19 litre^2 10^-6 mole^-1 second^-1, k2 = 2e-17 litre second^-1
349. CaMKII_PSD_slash_actCaMKII_minus_PSD_slash_CaMKII_sbo_4_sbc__2: CaMKII_PSD_slash_actCaMKII_minus_PSD_slash_CaMKII_sbo_4_sbc__slash_CaMKII_sbo_4_sbc__cplx [geometry_sbo_1_sbc_] => AMPAR_memb_slash_A845_star__B831_star_845_star_ [geometry_sbo_1_sbc_] + CaMKII_PSD_slash_actCaMKII_minus_PSD [geometry_sbo_1_sbc_]
   rate = k3 * CaMKII_PSD_slash_actCaMKII_minus_PSD_slash_CaMKII_sbo_4_sbc__slash_CaMKII_sbo_4_sbc__cplx
   with k3 = 5e-18 litre second^-1
350. CaMKII_PSD_slash_actCaMKII_minus_PSD_slash_CaMKII_sbo_5_sbc__1: AMPAR_memb_slash_A_B845_star_ [geometry_sbo_1_sbc_] + CaMKII_PSD_slash_actCaMKII_minus_PSD [geometry_sbo_1_sbc_] <=> CaMKII_PSD_slash_actCaMKII_minus_PSD_slash_CaMKII_sbo_5_sbc__slash_CaMKII_sbo_5_sbc__cplx [geometry_sbo_1_sbc_]
   rate = k1 * AMPAR_memb_slash_A_B845_star_ * CaMKII_PSD_slash_actCaMKII_minus_PSD - k2 * CaMKII_PSD_slash_actCaMKII_minus_PSD_slash_CaMKII_sbo_5_sbc__slash_CaMKII_sbo_5_sbc__cplx
   with k1 = 2.77776e-19 litre^2 10^-6 mole^-1 second^-1, k2 = 2e-17 litre second^-1
351. CaMKII_PSD_slash_actCaMKII_minus_PSD_slash_CaMKII_sbo_5_sbc__2: CaMKII_PSD_slash_actCaMKII_minus_PSD_slash_CaMKII_sbo_5_sbc__slash_CaMKII_sbo_5_sbc__cplx [geometry_sbo_1_sbc_] => AMPAR_memb_slash_A_B831_star_845_star_ [geometry_sbo_1_sbc_] + CaMKII_PSD_slash_actCaMKII_minus_PSD [geometry_sbo_1_sbc_]
   rate = k3 * CaMKII_PSD_slash_actCaMKII_minus_PSD_slash_CaMKII_sbo_5_sbc__slash_CaMKII_sbo_5_sbc__cplx
   with k3 = 5e-18 litre second^-1
352. CaMKII_PSD_slash_actCaMKII_minus_PSD_slash_CaMKII_sbo_6_sbc__1: AMPAR_memb_slash_A845_star__B [geometry_sbo_1_sbc_] + CaMKII_PSD_slash_actCaMKII_minus_PSD [geometry_sbo_1_sbc_] <=> CaMKII_PSD_slash_actCaMKII_minus_PSD_slash_CaMKII_sbo_6_sbc__slash_CaMKII_sbo_6_sbc__cplx [geometry_sbo_1_sbc_]
   rate = k1 * AMPAR_memb_slash_A845_star__B * CaMKII_PSD_slash_actCaMKII_minus_PSD - k2 * CaMKII_PSD_slash_actCaMKII_minus_PSD_slash_CaMKII_sbo_6_sbc__slash_CaMKII_sbo_6_sbc__cplx
   with k1 = 2.77776e-19 litre^2 10^-6 mole^-1 second^-1, k2 = 2e-17 litre second^-1
353. CaMKII_PSD_slash_actCaMKII_minus_PSD_slash_CaMKII_sbo_6_sbc__2: CaMKII_PSD_slash_actCaMKII_minus_PSD_slash_CaMKII_sbo_6_sbc__slash_CaMKII_sbo_6_sbc__cplx [geometry_sbo_1_sbc_] => AMPAR_memb_slash_A845_star__B831_star_ [geometry_sbo_1_sbc_] + CaMKII_PSD_slash_actCaMKII_minus_PSD [geometry_sbo_1_sbc_]
   rate = k3 * CaMKII_PSD_slash_actCaMKII_minus_PSD_slash_CaMKII_sbo_6_sbc__slash_CaMKII_sbo_6_sbc__cplx
   with k3 = 5e-18 litre second^-1
354. CaMKII_PSD_slash_actCaMKII_minus_PSD_slash_CaMKII_sbo_7_sbc__1: AMPAR_memb_slash_A_B [geometry_sbo_1_sbc_] + CaMKII_PSD_slash_actCaMKII_minus_PSD [geometry_sbo_1_sbc_] <=> CaMKII_PSD_slash_actCaMKII_minus_PSD_slash_CaMKII_sbo_7_sbc__slash_CaMKII_sbo_7_sbc__cplx [geometry_sbo_1_sbc_]
   rate = k1 * AMPAR_memb_slash_A_B * CaMKII_PSD_slash_actCaMKII_minus_PSD - k2 * CaMKII_PSD_slash_actCaMKII_minus_PSD_slash_CaMKII_sbo_7_sbc__slash_CaMKII_sbo_7_sbc__cplx
   with k1 = 2.77776e-19 litre^2 10^-6 mole^-1 second^-1, k2 = 2e-17 litre second^-1
355. CaMKII_PSD_slash_actCaMKII_minus_PSD_slash_CaMKII_sbo_7_sbc__2: CaMKII_PSD_slash_actCaMKII_minus_PSD_slash_CaMKII_sbo_7_sbc__slash_CaMKII_sbo_7_sbc__cplx [geometry_sbo_1_sbc_] => AMPAR_memb_slash_A_B831_star_ [geometry_sbo_1_sbc_] + CaMKII_PSD_slash_actCaMKII_minus_PSD [geometry_sbo_1_sbc_]
   rate = k3 * CaMKII_PSD_slash_actCaMKII_minus_PSD_slash_CaMKII_sbo_7_sbc__slash_CaMKII_sbo_7_sbc__cplx
   with k3 = 5e-18 litre second^-1
356. CaMKII_PSD_slash_actCaMKII_minus_PSD_slash_CaMKII_sbo_8_sbc__1: AMPAR_memb_slash_A845_star__B831_star_845_star_ [geometry_sbo_1_sbc_] + CaMKII_PSD_slash_actCaMKII_minus_PSD [geometry_sbo_1_sbc_] <=> CaMKII_PSD_slash_actCaMKII_minus_PSD_slash_CaMKII_sbo_8_sbc__slash_CaMKII_sbo_8_sbc__cplx [geometry_sbo_1_sbc_]
   rate = k1 * AMPAR_memb_slash_A845_star__B831_star_845_star_ * CaMKII_PSD_slash_actCaMKII_minus_PSD - k2 * CaMKII_PSD_slash_actCaMKII_minus_PSD_slash_CaMKII_sbo_8_sbc__slash_CaMKII_sbo_8_sbc__cplx
   with k1 = 2.77776e-19 litre^2 10^-6 mole^-1 second^-1, k2 = 2e-17 litre second^-1
357. CaMKII_PSD_slash_actCaMKII_minus_PSD_slash_CaMKII_sbo_8_sbc__2: CaMKII_PSD_slash_actCaMKII_minus_PSD_slash_CaMKII_sbo_8_sbc__slash_CaMKII_sbo_8_sbc__cplx [geometry_sbo_1_sbc_] => AMPAR_memb_slash_A835_star_845_star__B835_star_845_star_ [geometry_sbo_1_sbc_] + CaMKII_PSD_slash_actCaMKII_minus_PSD [geometry_sbo_1_sbc_]
   rate = k3 * CaMKII_PSD_slash_actCaMKII_minus_PSD_slash_CaMKII_sbo_8_sbc__slash_CaMKII_sbo_8_sbc__cplx
   with k3 = 5e-18 litre second^-1
358. CaMKII_PSD_slash_actCaMKII_minus_PSD_slash_CaMKII_sbo_9_sbc__1: AMPAR_memb_slash_A_B831_star_845_star_ [geometry_sbo_1_sbc_] + CaMKII_PSD_slash_actCaMKII_minus_PSD [geometry_sbo_1_sbc_] <=> CaMKII_PSD_slash_actCaMKII_minus_PSD_slash_CaMKII_sbo_9_sbc__slash_CaMKII_sbo_9_sbc__cplx [geometry_sbo_1_sbc_]
   rate = k1 * AMPAR_memb_slash_A_B831_star_845_star_ * CaMKII_PSD_slash_actCaMKII_minus_PSD - k2 * CaMKII_PSD_slash_actCaMKII_minus_PSD_slash_CaMKII_sbo_9_sbc__slash_CaMKII_sbo_9_sbc__cplx
   with k1 = 2.77776e-19 litre^2 10^-6 mole^-1 second^-1, k2 = 2e-17 litre second^-1
359. CaMKII_PSD_slash_actCaMKII_minus_PSD_slash_CaMKII_sbo_9_sbc__2: CaMKII_PSD_slash_actCaMKII_minus_PSD_slash_CaMKII_sbo_9_sbc__slash_CaMKII_sbo_9_sbc__cplx [geometry_sbo_1_sbc_] => AMPAR_memb_slash_A831_star__B831_star_845_star_ [geometry_sbo_1_sbc_] + CaMKII_PSD_slash_actCaMKII_minus_PSD [geometry_sbo_1_sbc_]
   rate = k3 * CaMKII_PSD_slash_actCaMKII_minus_PSD_slash_CaMKII_sbo_9_sbc__slash_CaMKII_sbo_9_sbc__cplx
   with k3 = 5e-18 litre second^-1
360. CaMKII_PSD_slash_actCaMKII_minus_PSD_slash_CaMKII_sbo_10_sbc__1: AMPAR_memb_slash_A845_star__B831_star_ [geometry_sbo_1_sbc_] + CaMKII_PSD_slash_actCaMKII_minus_PSD [geometry_sbo_1_sbc_] <=> CaMKII_PSD_slash_actCaMKII_minus_PSD_slash_CaMKII_sbo_10_sbc__slash_CaMKII_sbo_10_sbc__cplx [geometry_sbo_1_sbc_]
   rate = k1 * AMPAR_memb_slash_A845_star__B831_star_ * CaMKII_PSD_slash_actCaMKII_minus_PSD - k2 * CaMKII_PSD_slash_actCaMKII_minus_PSD_slash_CaMKII_sbo_10_sbc__slash_CaMKII_sbo_10_sbc__cplx
   with k1 = 2.77776e-19 litre^2 10^-6 mole^-1 second^-1, k2 = 2e-17 litre second^-1
361. CaMKII_PSD_slash_actCaMKII_minus_PSD_slash_CaMKII_sbo_10_sbc__2: CaMKII_PSD_slash_actCaMKII_minus_PSD_slash_CaMKII_sbo_10_sbc__slash_CaMKII_sbo_10_sbc__cplx [geometry_sbo_1_sbc_] => AMPAR_memb_slash_A831_star_845_star__B831_star_ [geometry_sbo_1_sbc_] + CaMKII_PSD_slash_actCaMKII_minus_PSD [geometry_sbo_1_sbc_]
   rate = k3 * CaMKII_PSD_slash_actCaMKII_minus_PSD_slash_CaMKII_sbo_10_sbc__slash_CaMKII_sbo_10_sbc__cplx
   with k3 = 5e-18 litre second^-1
362. CaMKII_PSD_slash_actCaMKII_minus_PSD_slash_CaMKII_sbo_11_sbc__1: AMPAR_memb_slash_A_B831_star_ [geometry_sbo_1_sbc_] + CaMKII_PSD_slash_actCaMKII_minus_PSD [geometry_sbo_1_sbc_] <=> CaMKII_PSD_slash_actCaMKII_minus_PSD_slash_CaMKII_sbo_11_sbc__slash_CaMKII_sbo_11_sbc__cplx [geometry_sbo_1_sbc_]
   rate = k1 * AMPAR_memb_slash_A_B831_star_ * CaMKII_PSD_slash_actCaMKII_minus_PSD - k2 * CaMKII_PSD_slash_actCaMKII_minus_PSD_slash_CaMKII_sbo_11_sbc__slash_CaMKII_sbo_11_sbc__cplx
   with k1 = 2.77776e-19 litre^2 10^-6 mole^-1 second^-1, k2 = 2e-17 litre second^-1
363. CaMKII_PSD_slash_actCaMKII_minus_PSD_slash_CaMKII_sbo_11_sbc__2: CaMKII_PSD_slash_actCaMKII_minus_PSD_slash_CaMKII_sbo_11_sbc__slash_CaMKII_sbo_11_sbc__cplx [geometry_sbo_1_sbc_] => AMPAR_memb_slash_A831_star__B831_star_ [geometry_sbo_1_sbc_] + CaMKII_PSD_slash_actCaMKII_minus_PSD [geometry_sbo_1_sbc_]
   rate = k3 * CaMKII_PSD_slash_actCaMKII_minus_PSD_slash_CaMKII_sbo_11_sbc__slash_CaMKII_sbo_11_sbc__cplx
   with k3 = 5e-18 litre second^-1
364. CaMKII_PSD_slash_actCaMKII_minus_PSD_slash_CaMKII_sbo_12_sbc__1: AMPAR_memb_slash_A831_star_845_star__B845_star_ [geometry_sbo_1_sbc_] + CaMKII_PSD_slash_actCaMKII_minus_PSD [geometry_sbo_1_sbc_] <=> CaMKII_PSD_slash_actCaMKII_minus_PSD_slash_CaMKII_sbo_12_sbc__slash_CaMKII_sbo_12_sbc__cplx [geometry_sbo_1_sbc_]
   rate = k1 * AMPAR_memb_slash_A831_star_845_star__B845_star_ * CaMKII_PSD_slash_actCaMKII_minus_PSD - k2 * CaMKII_PSD_slash_actCaMKII_minus_PSD_slash_CaMKII_sbo_12_sbc__slash_CaMKII_sbo_12_sbc__cplx
   with k1 = 2.77776e-19 litre^2 10^-6 mole^-1 second^-1, k2 = 2e-17 litre second^-1
365. CaMKII_PSD_slash_actCaMKII_minus_PSD_slash_CaMKII_sbo_12_sbc__2: CaMKII_PSD_slash_actCaMKII_minus_PSD_slash_CaMKII_sbo_12_sbc__slash_CaMKII_sbo_12_sbc__cplx [geometry_sbo_1_sbc_] => AMPAR_memb_slash_A835_star_845_star__B835_star_845_star_ [geometry_sbo_1_sbc_] + CaMKII_PSD_slash_actCaMKII_minus_PSD [geometry_sbo_1_sbc_]
   rate = k3 * CaMKII_PSD_slash_actCaMKII_minus_PSD_slash_CaMKII_sbo_12_sbc__slash_CaMKII_sbo_12_sbc__cplx
   with k3 = 5e-18 litre second^-1
366. CaMKII_PSD_slash_actCaMKII_minus_PSD_slash_CaMKII_sbo_13_sbc__1: AMPAR_memb_slash_A831_star__B845_star_ [geometry_sbo_1_sbc_] + CaMKII_PSD_slash_actCaMKII_minus_PSD [geometry_sbo_1_sbc_] <=> CaMKII_PSD_slash_actCaMKII_minus_PSD_slash_CaMKII_sbo_13_sbc__slash_CaMKII_sbo_13_sbc__cplx [geometry_sbo_1_sbc_]
   rate = k1 * AMPAR_memb_slash_A831_star__B845_star_ * CaMKII_PSD_slash_actCaMKII_minus_PSD - k2 * CaMKII_PSD_slash_actCaMKII_minus_PSD_slash_CaMKII_sbo_13_sbc__slash_CaMKII_sbo_13_sbc__cplx
   with k1 = 2.77776e-19 litre^2 10^-6 mole^-1 second^-1, k2 = 2e-17 litre second^-1
367. CaMKII_PSD_slash_actCaMKII_minus_PSD_slash_CaMKII_sbo_13_sbc__2: CaMKII_PSD_slash_actCaMKII_minus_PSD_slash_CaMKII_sbo_13_sbc__slash_CaMKII_sbo_13_sbc__cplx [geometry_sbo_1_sbc_] => AMPAR_memb_slash_A831_star__B831_star_845_star_ [geometry_sbo_1_sbc_] + CaMKII_PSD_slash_actCaMKII_minus_PSD [geometry_sbo_1_sbc_]
   rate = k3 * CaMKII_PSD_slash_actCaMKII_minus_PSD_slash_CaMKII_sbo_13_sbc__slash_CaMKII_sbo_13_sbc__cplx
   with k3 = 5e-18 litre second^-1
368. CaMKII_PSD_slash_actCaMKII_minus_PSD_slash_CaMKII_sbo_14_sbc__1: AMPAR_memb_slash_A831_star_845_star__B [geometry_sbo_1_sbc_] + CaMKII_PSD_slash_actCaMKII_minus_PSD [geometry_sbo_1_sbc_] <=> CaMKII_PSD_slash_actCaMKII_minus_PSD_slash_CaMKII_sbo_14_sbc__slash_CaMKII_sbo_14_sbc__cplx [geometry_sbo_1_sbc_]
   rate = k1 * AMPAR_memb_slash_A831_star_845_star__B * CaMKII_PSD_slash_actCaMKII_minus_PSD - k2 * CaMKII_PSD_slash_actCaMKII_minus_PSD_slash_CaMKII_sbo_14_sbc__slash_CaMKII_sbo_14_sbc__cplx
   with k1 = 2.77776e-19 litre^2 10^-6 mole^-1 second^-1, k2 = 2e-17 litre second^-1
369. CaMKII_PSD_slash_actCaMKII_minus_PSD_slash_CaMKII_sbo_14_sbc__2: CaMKII_PSD_slash_actCaMKII_minus_PSD_slash_CaMKII_sbo_14_sbc__slash_CaMKII_sbo_14_sbc__cplx [geometry_sbo_1_sbc_] => AMPAR_memb_slash_A831_star_845_star__B831_star_ [geometry_sbo_1_sbc_] + CaMKII_PSD_slash_actCaMKII_minus_PSD [geometry_sbo_1_sbc_]
   rate = k3 * CaMKII_PSD_slash_actCaMKII_minus_PSD_slash_CaMKII_sbo_14_sbc__slash_CaMKII_sbo_14_sbc__cplx
   with k3 = 5e-18 litre second^-1
370. CaMKII_PSD_slash_actCaMKII_minus_PSD_slash_CaMKII_sbo_15_sbc__1: AMPAR_memb_slash_A831_star__B [geometry_sbo_1_sbc_] + CaMKII_PSD_slash_actCaMKII_minus_PSD [geometry_sbo_1_sbc_] <=> CaMKII_PSD_slash_actCaMKII_minus_PSD_slash_CaMKII_sbo_15_sbc__slash_CaMKII_sbo_15_sbc__cplx [geometry_sbo_1_sbc_]
   rate = k1 * AMPAR_memb_slash_A831_star__B * CaMKII_PSD_slash_actCaMKII_minus_PSD - k2 * CaMKII_PSD_slash_actCaMKII_minus_PSD_slash_CaMKII_sbo_15_sbc__slash_CaMKII_sbo_15_sbc__cplx
   with k1 = 2.77776e-19 litre^2 10^-6 mole^-1 second^-1, k2 = 2e-17 litre second^-1
371. CaMKII_PSD_slash_actCaMKII_minus_PSD_slash_CaMKII_sbo_15_sbc__2: CaMKII_PSD_slash_actCaMKII_minus_PSD_slash_CaMKII_sbo_15_sbc__slash_CaMKII_sbo_15_sbc__cplx [geometry_sbo_1_sbc_] => AMPAR_memb_slash_A831_star__B831_star_ [geometry_sbo_1_sbc_] + CaMKII_PSD_slash_actCaMKII_minus_PSD [geometry_sbo_1_sbc_]
   rate = k3 * CaMKII_PSD_slash_actCaMKII_minus_PSD_slash_CaMKII_sbo_15_sbc__slash_CaMKII_sbo_15_sbc__cplx
   with k3 = 5e-18 litre second^-1

Rules and equations
- CaMKII_slash_tot_CaM_CaMKII = CaMKII_slash_CaMKII_minus_CaM + CaMKII_slash_CaMKII_minus_thr286_star__minus_CaM
- CaMKII_slash_tot_autonomous_CaMKII = CaMKII_slash_CaMKII_minus_thr286 + CaMKII_slash_CaMKII_star__star__star_ + CaMKII_slash_basal_CaMKII_cyt
- CaMKII_slash_tot_CaMKII_cyt = CaMKII_slash_CaMKII_minus_CaM + CaMKII_slash_CaMKII_minus_thr286_star__minus_CaM + CaMKII_slash_CaMKII_minus_thr286 + CaMKII_slash_CaMKII_star__star__star_ + CaMKII_slash_CaMK_minus_thr305 + CaMKII_slash_CaMKII + CaMKII_slash_basal_CaMKII_cyt
- CaMKII_slash_act_CaMKII_cyt = CaMKII_slash_tot_CaM_CaMKII + CaMKII_slash_tot_autonomous_CaMKII
- I_845_minus_P = AMPAR_slash_A831_star_845_star__B831_star_ + AMPAR_slash_A845_star__B831_star_ + AMPAR_slash_A831_star_845_star__B + AMPAR_slash_A845_star__B + AMPAR_slash_A831_star__B831_star_845_star_ + AMPAR_slash_A_B831_star_845_star_ + AMPAR_slash_A831_star__B845_star_ + AMPAR_slash_A_B845_star_
- I_845 = AMPAR_slash_A831_star__B831_star_ + AMPAR_slash_A_B831_star_ + AMPAR_slash_A831_star__B + AMPAR_slash_A_B
- I_845_PP = AMPAR_slash_A835_star_845_star__B835_star_845_star_ + AMPAR_slash_A845_star__B831_star_845_star_ + AMPAR_slash_A831_star_845_star__B845_star_ + AMPAR_slash_A845_star__B845_star_
- tot_I_GluR12 = I_845 + I_845_minus_P + I_845_PP
- total_Int = tot_I_GluR12 + AMPAR_slash_GluR23_I
- Ser845 = AMPAR_memb_slash_A_B + AMPAR_memb_slash_A831_star__B + AMPAR_memb_slash_A_B831_star_ + AMPAR_memb_slash_A831_star__B831_star_
- Ser845_minus_P = AMPAR_memb_slash_A845_star__B + AMPAR_memb_slash_A831_star_845_star__B + AMPAR_memb_slash_A845_star__B831_star_ + AMPAR_memb_slash_A831_star_845_star__B831_star_ + AMPAR_memb_slash_A_B845_star_ + AMPAR_memb_slash_A831_star__B845_star_ + AMPAR_memb_slash_A_B831_star_845_star_ + AMPAR_memb_slash_A831_star__B831_star_845_star_
- Ser845_minus_PP = AMPAR_memb_slash_A845_star__B845_star_ + AMPAR_memb_slash_A831_star_845_star__B845_star_ + AMPAR_memb_slash_A845_star__B831_star_845_star_ + AMPAR_memb_slash_A835_star_845_star__B835_star_845_star_
- Ser831 = AMPAR_memb_slash_A845_star__B845_star_ + AMPAR_memb_slash_A_B845_star_ + AMPAR_memb_slash_A845_star__B + AMPAR_memb_slash_A_B
- Ser831_minus_P = AMPAR_memb_slash_A831_star_845_star__B845_star_ + AMPAR_memb_slash_A845_star__B831_star_845_star_ + AMPAR_memb_slash_A831_star__B845_star_ + AMPAR_memb_slash_A_B831_star_845_star_ + AMPAR_memb_slash_A831_star_845_star__B + AMPAR_memb_slash_A845_star__B831_star_ + AMPAR_memb_slash_A831_star__B + AMPAR_memb_slash_A_B831_star_
- Ser831_minus_PP = AMPAR_memb_slash_A835_star_845_star__B835_star_845_star_ + AMPAR_memb_slash_A831_star__B831_star_845_star_ + AMPAR_memb_slash_A831_star_845_star__B831_star_ + AMPAR_memb_slash_A831_star__B831_star_
- tot_mem_GluR12 = Ser845 + Ser845_minus_P + Ser845_minus_PP
- AMPAR_slash_total_mem = AMPAR_slash_GluR23_M + tot_mem_GluR12
- CaMKII_PSD_slash_tot_minus_CaM_minus_CaMKII_minus_PSD = CaMKII_PSD_slash_CaMKII_minus_thr286_minus_CaM_minus_PSD + CaMKII_PSD_slash_CaMKII_minus_CaM_minus_PSD
- CaMKII_PSD_slash_tot_minus_auto_minus_PSD = CaMKII_PSD_slash_CaMKII_minus_thr286_minus_PSD + CaMKII_PSD_slash_CaMKII_star__star__star__minus_PSD + CaMKII_PSD_slash_basal_CaMKII_PSD
- CaMKII_PSD_slash_actCaMKII_minus_PSD = CaMKII_PSD_slash_CaMKII_minus_thr286_minus_CaM_minus_PSD + CaMKII_PSD_slash_CaMKII_minus_CaM_minus_PSD + CaMKII_PSD_slash_tot_minus_auto_minus_PSD
- CaMKII_PSD_slash_286P_minus_PSD = CaMKII_PSD_slash_CaMKII_minus_thr286_minus_CaM_minus_PSD + CaMKII_PSD_slash_CaMKII_minus_thr286_minus_PSD
- CaMKII_PSD_slash_tot_CaMKII_PSD = CaMKII_PSD_slash_actCaMKII_minus_PSD + CaMKII_PSD_slash_CaMKII_minus_PSD + CaMKII_PSD_slash_CaMKII_minus_thr305_minus_PSD